Verapamil
Dreissena polymorpha, Comparative Toxicogenomics Database, MeSH D014700

Verapamil results in decreased activity of protein:
- ABCB1 (PMID 26929997)

Interactions in context:
- [Verapamil results in decreased activity of ABCB1 protein] which results in decreased export of calcein AM (PMID 26929997)
